Reaction: Iminoaspartate (MNXM1370455) + H(+) (MNXM1) + H2O (WATER) = oxaloacetate (MNXM46) + NH4(+) (MNXM729302)
Mass and charge balanced.
Compounds:
- Iminoaspartate (MNXM1370455; biggM:iasp), C4H3NO4, charge -2, SMILES [H]/N=C(/CC(=O)[O-])C(=O)[O-]
- H(+) (MNXM1; mnx:PROTON), H, charge 1, SMILES [H+]
- H2O (WATER; mnx:WATER), H2O, charge 0, SMILES [H]O[H]
- oxaloacetate (MNXM46; chebi:16452), C4H2O5, charge -2, SMILES O=C([O-])CC(=O)C(=O)[O-]
- NH4(+) (MNXM729302; chebi:28938), H4N, charge 1, SMILES [H][N+]([H])([H])[H]

The same reaction in each source database:
- BiGG: Ammonium + Oxaloacetate = H+ + H2O H2O + Iminoaspartate

Names: L-aspartate oxidase (oxaloacetate forming)

Source identifiers: BiGG ASPOb
MetaNetX MNXR197541
